Pathway: coenzyme A biosynthesis
Organism: Thioalkalivibrio sulfidiphilus (strain HL-EbGR7)

Class: Cofactor biosynthesis

Sub-pathway: CoA from (R)-pantothenate
Step 4 of 5: Phosphopantetheine adenylyltransferase, gene coaD (Tgr7_0298), UniProt B8GUN6, EC 2.7.7.3
  (R)-4'-phosphopantetheine + ATP + H(+) = 3'-dephospho-CoA + diphosphate [RHEA:19801]
  Cofactors: Mg(2+)
  Location: Cytoplasm
  Evidence for the pathway: by sequence model
